# NPBWR2
Organism: Homo sapiens
Identifier: P48146
Protein name: Neuropeptides B/W receptor type 2

Regulation collected from pathway and interaction resources:
- NPW (Neuropeptide W) activates NPBWR2 [CellPhoneDB, CellTalkDB, Fantom5, Guide2Pharma, HINT, HPMR, HPRD, Ramilowski2015, STRING, Wang, connectomeDB2020, iTALK, scConnect; PMID 12130646, 12401809, 12719537]
- NPB (Neuropeptide B) activates NPBWR2 [CellPhoneDB, CellTalkDB, Fantom5, Guide2Pharma, HPRD, Ramilowski2015, STRING, connectomeDB2020, iTALK, scConnect; PMID 12401809]
- E2F4 (Transcription factor E2F4) regulates transcription of NPBWR2 [HTRIdb; PMID 17531812]
- Binding partners, no direction known: KRT31 [HuRI, IntAct; PMID 25416956, 32296183]

Intercellular roles and location: cell surface, extracellular, plasma membrane, plasma membrane transmembrane, receptor, transmembrane